MNXR148171: acetyl-CoA:1-alkyl-sn-glycero-3-phosphate 2-O-acetyltransferase

Reaction: acetyl-CoA (MNXM1104266) + a 1-O-alkyl-sn-glycero-3-phosphate (MNXM730104) = CoA (MNXM727276) + a 1-O-alkyl-2-acetyl-sn-glycerol 3-phosphate (MNXM733110)
Not balanced or not checked.
EC numbers: 2.3.1.105 (alkylglycerophosphate 2-O-acetyltransferase)

The same reaction in each source database:
- KEGG R03455 (acetyl-CoA:1-alkyl-sn-glycero-3-phosphate 2-O-acetyltransferase): Acetyl-CoA + 1-Alkyl-sn-glycero-3-phosphate <=> CoA + 2-Acetyl-1-alkyl-sn-glycero-3-phosphate
- Rhea 18557: a 1-O-alkyl-sn-glycero-3-phosphate + acetyl-CoA = a 1-O-alkyl-2-acetyl-sn-glycerol 3-phosphate + CoA
